Molecular mechanisms of autophagy triggered by excess Cu
The Cross-Communication of Cuproptosis and Regulated Cell Death in Human Pathophysiology. Kuan-Hao Tsui, et al. Int J Biol Sci. 2024;20(1). PMC10750287, F6

Molecular mechanisms of autophagy triggered by excess Cu. The cellular uptake of excess Cu through CTR1 regulates the autophagy mechanism. Cu increases the AMP/ATP ratio to inhibit mTOR and disrupts the binding between mTOR and ULK1 complexes. Cu also activates the CCS/SOD1 and COX17/SCO1/2 pathways, as well as the ATOX1/ATP7A/ATP7B pathways. The induction of endoplasmic reticulum stress by Cu disturbs the fusion phase of autophagy. Furthermore, Cu hinders the degradation phase of autophagy through a complex mechanism

Possible Homo sapiens genes, matched automatically to the figure's text: ATP7A, ATP7B, SOD1, ATOX1, CCS, KEAP1, MTOR, ULK1, COX17, SCO2, SCO1, F2
